Dichlorvos
Mystus vittatus, Comparative Toxicogenomics Database, MeSH D004006

Dichlorvos results in increased expression of protein:
- GOT1, GPT (PMID 7245243)
